AKNA (Homo sapiens): relations recorded in Comparative Toxicogenomics Database
Gene-to-gene relations here were derived automatically, often by joining two papers through a shared chemical. They need not mean that one gene acts on the other.

AKNA is affected by 17beta-estradiol [PMID 31614463]; Aflatoxin B2 alpha [PMID 30157460]; Arsenic Trioxide [PMID 25258189]; BKM120 [PMID 36139627]; CGP 52608 [PMID 28238834]; N-methyl-4-phenylpyridinium [PMID 24810058, 28801915]; Resveratrol [PMID 23557933]; S-(1,2-dichlorovinyl)-L-cysteine [PMID 35811015]; aflatoxin B1 [PMID 27153756, 30157460]; belinostat [PMID 27188386]; benzene [PMID 19162166]; benzo[a]pyrene [PMID 27901495]; benzo[e]pyrene [PMID 30157460]; bisphenol A [PMID 25181051, 30903817]; caffeine [PMID 35688186]; cyclosporin A [PMID 20106945, 25562108, 27989131]; dicrotophos [PMID 28302478]; doxorubicin [PMID 29803840]; lipopolysaccharide [PMID 35811015]; methapyrilene [PMID 30157460]; nickel atom [PMID 25583101]; niclosamide [PMID 36318118]; ozone [PMID 35430440]; paracetamol [PMID 29067470, 33387578]; perfluorohexanesulfonic acid [PMID 25812627].
AKNA is affected by perfluorononanoic acid [PMID 25812627]; perfluorooctane-1-sulfonic acid [PMID 25812627]; perfluorooctanoic acid [PMID 25812627]; prothioconazole [PMID 35048155]; sotorasib [PMID 36139627]; sunitinib [PMID 31533062]; testosterone [PMID 33359661]; thapsigargin [PMID 22378314]; trametinib [PMID 36139627]; tris(2-butoxyethyl) phosphate [PMID 29024780]; tunicamycin [PMID 22378314, 29453283].
AKNA is in a complex with RORA.